Haecon_GEMv05: Bile acid recycling
Organism: Haemonchus contortus
31 reactions and 6 genes.

reaction | equation | compartment | EC | gene rule | PMID
MAR01875 | cholate [extracellular] + GSH [cytosol] + HCO3- [cytosol] <=> cholate [cytosol] + GSH [extracellular] + HCO3- [extracellular] | several | - | V3C99_014582 | 11076394, 11076396, 14579113
MAR01880 | cholate [extracellular] + glutathionyl-leukotriene C4 [cytosol] + HCO3- [cytosol] <=> cholate [cytosol] + glutathionyl-leukotriene C4 [extracellular] + HCO3- [extracellular] | several | - | V3C99_014582 | 11076394, 11076396, 14579113
MAR01881 | cholate [extracellular] + HCO3- [cytosol] + S-glutathionyl-2-4-dinitrobenzene [cytosol] <=> cholate [cytosol] + HCO3- [extracellular] + S-glutathionyl-2-4-dinitrobenzene [extracellular] | several | - | V3C99_014582 | 11076394, 11076396, 14579113
MAR01882 | cholate [extracellular] + HCO3- [cytosol] + S-glutathionyl-ethacrynic acid [cytosol] <=> cholate [cytosol] + HCO3- [extracellular] + S-glutathionyl-ethacrynic acid [extracellular] | several | - | V3C99_014582 | 11076394, 11076396, 14579113
MAR01876 | glycocholate [extracellular] + GSH [cytosol] + HCO3- [cytosol] <=> glycocholate [cytosol] + GSH [extracellular] + HCO3- [extracellular] | several | - | V3C99_014582 | 11076394, 11076396, 14579113
MAR01868 | ATP [cytosol] + glycocholate [cytosol] + H2O [cytosol] => ADP [cytosol] + glycocholate [extracellular] + H+ [cytosol] + Pi [cytosol] | several | - | V3C99_006669 or V3C99_010198 or V3C99_017265 | 12663868, 17404808, 11076396
MAR01862 | glycocholate [extracellular] + Na+ [extracellular] => glycocholate [cytosol] + Na+ [cytosol] | several | - | V3C99_000669 or V3C99_010964 | 15297262
MAR01883 | glutathionyl-leukotriene C4 [cytosol] + glycocholate [extracellular] + HCO3- [cytosol] <=> glutathionyl-leukotriene C4 [extracellular] + glycocholate [cytosol] + HCO3- [extracellular] | several | - | V3C99_014582 | 11076394, 11076396, 14579113
MAR01886 | chenodiol [extracellular] + glutathionyl-leukotriene C4 [cytosol] + HCO3- [cytosol] <=> chenodiol [cytosol] + glutathionyl-leukotriene C4 [extracellular] + HCO3- [extracellular] | several | - | V3C99_014582 | 11076394, 11076396, 14579113
MAR01853 | ATP [cytosol] + chenodiol [cytosol] + H2O [cytosol] => ADP [cytosol] + chenodiol [extracellular] + H+ [cytosol] + Pi [cytosol] | several | - | V3C99_017265 | 14716480, 15209530, 15297262
MAR01864 | chenodiol [extracellular] + 2 Na+ [extracellular] => chenodiol [cytosol] + 2 Na+ [cytosol] | several | - | V3C99_000669 or V3C99_010964 | 11076396, 11819755, 17404808, 6384004
MAR01887 | chenodiol [extracellular] + HCO3- [cytosol] + S-glutathionyl-2-4-dinitrobenzene [cytosol] <=> chenodiol [cytosol] + HCO3- [extracellular] + S-glutathionyl-2-4-dinitrobenzene [extracellular] | several | - | V3C99_014582 | 11076394, 11076396, 14579113
MAR01888 | chenodiol [extracellular] + HCO3- [cytosol] + S-glutathionyl-ethacrynic acid [cytosol] <=> chenodiol [cytosol] + HCO3- [extracellular] + S-glutathionyl-ethacrynic acid [extracellular] | several | - | V3C99_014582 | 11076394, 11076396, 14579113
MAR01877 | GSH [cytosol] + HCO3- [cytosol] + taurocholate [extracellular] <=> GSH [extracellular] + HCO3- [extracellular] + taurocholate [cytosol] | several | - | V3C99_014582 | 11076394, 11076396, 14579113
MAR01879 | GSH [cytosol] + HCO3- [cytosol] + taurochenodeoxycholate [extracellular] <=> GSH [extracellular] + HCO3- [extracellular] + taurochenodeoxycholate [cytosol] | several | - | V3C99_014582 | 11076394, 11076396, 14579113
MAR01884 | glycocholate [extracellular] + HCO3- [cytosol] + S-glutathionyl-2-4-dinitrobenzene [cytosol] <=> glycocholate [cytosol] + HCO3- [extracellular] + S-glutathionyl-2-4-dinitrobenzene [extracellular] | several | - | V3C99_014582 | 11076394, 11076396, 14579113
MAR01885 | glycocholate [extracellular] + HCO3- [cytosol] + S-glutathionyl-ethacrynic acid [cytosol] <=> glycocholate [cytosol] + HCO3- [extracellular] + S-glutathionyl-ethacrynic acid [extracellular] | several | - | V3C99_014582 | 11076394, 11076396, 14579113
MAR01889 | glutathionyl-leukotriene C4 [cytosol] + HCO3- [cytosol] + taurocholate [extracellular] <=> glutathionyl-leukotriene C4 [extracellular] + HCO3- [extracellular] + taurocholate [cytosol] | several | - | V3C99_014582 | 11076394, 11076396, 14579113
MAR01892 | glutathionyl-leukotriene C4 [cytosol] + HCO3- [cytosol] + taurochenodeoxycholate [extracellular] <=> glutathionyl-leukotriene C4 [extracellular] + HCO3- [extracellular] + taurochenodeoxycholate [cytosol] | several | - | V3C99_014582 | 11076394, 11076396, 14579113
MAR01890 | HCO3- [cytosol] + S-glutathionyl-2-4-dinitrobenzene [cytosol] + taurocholate [extracellular] <=> HCO3- [extracellular] + S-glutathionyl-2-4-dinitrobenzene [extracellular] + taurocholate [cytosol] | several | - | V3C99_014582 | 11076394, 11076396, 14579113
MAR01891 | HCO3- [cytosol] + S-glutathionyl-ethacrynic acid [cytosol] + taurocholate [extracellular] <=> HCO3- [extracellular] + S-glutathionyl-ethacrynic acid [extracellular] + taurocholate [cytosol] | several | - | V3C99_014582 | 11076394, 11076396, 14579113
MAR01893 | HCO3- [cytosol] + S-glutathionyl-2-4-dinitrobenzene [cytosol] + taurochenodeoxycholate [extracellular] <=> HCO3- [extracellular] + S-glutathionyl-2-4-dinitrobenzene [extracellular] + taurochenodeoxycholate [cytosol] | several | - | V3C99_014582 | 11076394, 11076396, 14579113
MAR01894 | HCO3- [cytosol] + S-glutathionyl-ethacrynic acid [cytosol] + taurochenodeoxycholate [extracellular] <=> HCO3- [extracellular] + S-glutathionyl-ethacrynic acid [extracellular] + taurochenodeoxycholate [cytosol] | several | - | V3C99_014582 | 11076394, 11076396, 14579113
MAR01872 | ATP [cytosol] + H2O [cytosol] + taurochenodeoxycholate [cytosol] => ADP [cytosol] + H+ [cytosol] + Pi [cytosol] + taurochenodeoxycholate [extracellular] | several | - | V3C99_006669 or V3C99_010198 or V3C99_017265 | 12663868, 17404808, 11076396
MAR01866 | 2 Na+ [extracellular] + taurochenodeoxycholate [extracellular] => 2 Na+ [cytosol] + taurochenodeoxycholate [cytosol] | several | - | V3C99_000669 or V3C99_010964 | 11076396, 11819755, 17404808, 6384004
MAR01870 | ATP [cytosol] + H2O [cytosol] + taurocholate [cytosol] => ADP [cytosol] + H+ [cytosol] + Pi [cytosol] + taurocholate [extracellular] | several | - | V3C99_006669 or V3C99_010198 or V3C99_017265 | 12663868, 17404808, 11076396
MAR01865 | 2 Na+ [extracellular] + taurocholate [extracellular] => 2 Na+ [cytosol] + taurocholate [cytosol] | several | - | V3C99_000669 or V3C99_010964 | 11076396, 11819755, 17404808, 6384004
MAR01863 | glycocholate [extracellular] + 2 Na+ [extracellular] => glycocholate [cytosol] + 2 Na+ [cytosol] | several | - | V3C99_000669 or V3C99_010964 | 11076396, 11819755, 17404808, 6384004
MAR01896 | ATP [cytosol] + bilirubin-bisglucuronoside [cytosol] + H2O [cytosol] => ADP [cytosol] + bilirubin-bisglucuronoside [extracellular] + H+ [cytosol] + Pi [cytosol] | several | - | V3C99_017265 | 16983557, 16847695
MAR01867 | glycochenodeoxycholate [extracellular] + 2 Na+ [extracellular] => glycochenodeoxycholate [cytosol] + 2 Na+ [cytosol] | several | - | V3C99_000669 or V3C99_010964 | 11076396, 11819755, 17404808, 6384004
MAR01874 | ATP [cytosol] + glycochenodeoxycholate [cytosol] + H2O [cytosol] => ADP [cytosol] + glycochenodeoxycholate [extracellular] + H+ [cytosol] + Pi [cytosol] | several | - | V3C99_006669 or V3C99_010198 or V3C99_017265 | 12663868, 17404808, 11076396

Genes: V3C99_017265, V3C99_000669, V3C99_010964, V3C99_006669, V3C99_010198, V3C99_014582